Pathway figure: Lost in translocation: The function of the 18 kD translocator protein
Paper: Lost in translocation: The function of the 18 kD translocator protein. Philipp Gut, et al. Trends Endocrinol Metab. ;26(7):349-356. PMC5654500, F3
Possible Homo sapiens genes, matched automatically to the figure's text: TSPO, GOPC, PCK1, ALAS1

Caption: A) Intracellular concentrations of heme must be tightly regulated to sustain oxidative metabolism in mitochondria during fasting, while limiting heme-mediated oxidative damage. Heme is an endogenous ligand of REV-ERBα, a nuclear receptor that acts as a transcriptional suppressor of gluconeogenesis, lipid metabolism (not depicted) and heme biosynthesis, and that is a critical component of the circadian clock core machinery that adapts cellular metabolism to circadian rhythms[, ]. The biological role of the binding of heme to TSPO is currently unclear, although a role in porphyrin degradation to reduce mitochondrial reactive oxygen species (ROS) production has been proposed []. Here, we speculate that TSPO plays a critical role in energy state-dependent heme metabolism, and that binding of heme to TSPO could constitute a nuclear transcription-independent, signaling pathway to directly modulate mitochondrial metabolism. In this model, similar to REV-ERBα being a heme sensor for transcriptional control of energy balance in the nucleus, TSPO binds free heme or porphyrins. Based on this interaction, mitochondrial ATP production is reduced through unkown mechanisms, while TSPO-catalyzed degradation of heme and porphyrins reduces ROS toxicity. B) When the demand for heme increases during fasting, the transcriptional co-regulator PGC1α induces expression of Alas1, which encodes the rate-limiting enzyme of heme biosynthesis, as well as that the gluconeogenic genes Pck1 and G6pc in the liver [, ]. In addition to the heme - REV-ERBα -nuclear axis, low levels of free heme may activate TSPO and release ATP production in mitochondria. Thus, the binding of heme to TSPO may integrate mitochondrial metabolism with nuclear gene transcription to regulate cellular energy balance and to reduce oxidative damage. Genetic lack of TSPO in mouse microglia or drosophila leads to decreased ATP production [, ]. Furthermore, treatment of fasted mice or zebrafish with synthetic TSPO ligands enhances the activation of a fasting gene signature in the liver, including increased expression of Alas1, Pck1 and G6pc in the liver []. Dashed arrows indicate hypothetical links, whereas continuous lines represent experimentally established connections. Pgc1a, peroxisome proliferator-activated receptor γ coactivator 1 alpha; G6pc, glucose-6-phosphatase; Pck1, phosphoenolpyruvate-carboxykinase; Alas1, Delta-aminolevulinate synthase 1.
